PATHOGENETIC MECHANISMS OF FOCAL CORTICAL DYSPLASIA
PATHOGENETIC MECHANISMS OF FOCAL CORTICAL DYSPLASIA. Isaac Marin-Valencia, et al. Epilepsia. ;55(7):970-978. PMC4107035, FIGURE 2

The mammalian target of rapamycin (mTOR) complex, particularly mTORC1, integrates multiple signals derived from growth factors, hormones and energy status. A first level of integration occurs at TSC1/TSC2 complex where several pathways converge, including RAS-MAKP, PI3K-AKT-mTOR and AMPK. Based on its degree of activation, the TSC1/TSC2 negatively modulates mTOR through the Ras homolog enriched in brain (Rheb). mTOR, in turn, regulates downstream substrates (S6K1/S6, 4E-BP1/eIF4E) that subsequently control protein synthesis, cell growth, and energy metabolism. Other important regulatory proteins of this pathway (PTEN, NF-1 and STRADA) and their sites of action are depicted.; ; ; ; ; Grb2: growth factor receptor-bound protein 2; SOS: Son of sevenless; RAS: Rat sarcoma; RAF: Rapidly Accelerated Fibrosarcoma; MEK: MAPK/ERK kinase; ERK: extracellular signal regulated kinase; PIK3: phosphoinositide 3-kinase; PIP2: phosphatidylinositol-4,5-biphosphate; PIP3: phosphatidylinositol-3,4,5-triphosphate; PDK1: phosphoinositide-3-dependent kinase 1; AKT: protein kinase B; AMPK: AMP activated protein kinase; LKB1: liver kinase B1; STAMBP: STAM-binding protein; NF-1: neurofibromin 1; PTEN: phosphatase and tensin homolog; STRADA: STE20-related kinase adapter protein alpha; TSC1/2: tuberous sclerosis complex 1 and 2; S6K1: ribosomal protein S6 kinase beta-1; S6: ribosomal protein S6; 4E-BP1: 4E binding protein-1; eIF4E: eukaryotic translation initiation factor 4E (abbreviations also apply to ).

Candidate Homo sapiens genes, from OCR of the figure and alias matching: GRB2, STAMBP, NF1, PDK1, STRADA, TSC1, RHEB, MTOR, EIF4E
